Pathway: L-isoleucine biosynthesis
Organism: Cyanothece sp. (strain PCC 7425 / ATCC 29141)

Class: Amino-acid biosynthesis

Sub-pathway: L-isoleucine from 2-oxobutanoate
Step 2 of 4: Ketol-acid reductoisomerase (NADP(+)), gene ilvC (Cyan7425_1343), UniProt B8HNI6, EC 1.1.1.86
  (2R)-2,3-dihydroxy-3-methylbutanoate + NADP(+) = (2S)-2-acetolactate + NADPH + H(+) [RHEA:22068]
  (2R,3R)-2,3-dihydroxy-3-methylpentanoate + NADP(+) = (S)-2-ethyl-2-hydroxy-3-oxobutanoate + NADPH + H(+) [RHEA:13493]
  Cofactors: Mg(2+)
  Function: Involved in the biosynthesis of branched-chain amino acids (BCAA). Catalyzes an alkyl-migration followed by a ketol-acid reduction of (S)-2-acetolactate (S2AL) to yield (R)-2,3-dihydroxy-isovalerate. In the isomerase reaction, S2AL is rearranged via a Mg-dependent methyl migration to produce 3-hydroxy-3-methyl-2-ketobutyrate (HMKB). In the reductase reaction, this 2-ketoacid undergoes a metal-dependent reduction by NADPH to yield (R)-2,3-dihydroxy-isovalerate.
  Evidence for the pathway: by sequence model
